# PKN1
Organism: Homo sapiens
Identifier: Q16512
Protein name: Serine/threonine-protein kinase N1

Regulation collected from pathway and interaction resources:
- PDPK1 (3-phosphoinositide-dependent protein kinase 1) activates PKN1 [ELM, HPRD, HPRD-phos, InnateDB, LMPID, Lit-BM-17, PhosphoPoint, PhosphoSite, SIGNOR, SPIKE, dbPTM, iPTMnet, phosphoELM; PMID 10764742, 10753910, 10792047, 18669648, 10467162, 26296974, 16189514]
- RHOA (Transforming protein RhoA) activates PKN1 [BioGRID, HINT, HPRD, KEGG, Lit-BM-17, SIGNOR, SPIKE, Wang; PMID 10619026, 12773565, 9446575, 9535835, 8571127, 27270401, 16189514]
- PKN1 (Serine/threonine-protein kinase N1) activates PKN1 [HPRD, HPRD-phos, InnateDB, Kinexus, NetPath, PhosphoSite, SIGNOR, iPTMnet; PMID 10467162, 10792047, 14741690, 10753910, 15375078, 8943281]
- CDK1 (Cyclin-dependent kinase 1) activates PKN1 [NetworKIN, PhosphoSite, REACH, SIGNOR, Sparser, Wang; PMID 17570479, 31981797]
- MARCKS (Myristoylated alanine-rich C-kinase substrate) activates PKN1 [HPRD, SIGNOR, Wang; PMID 11930178, 8557118]
- PDK1 ([Pyruvate dehydrogenase (acetyl-transferring)] kinase isozyme 1, mitochondrial) acts on PKN1 [HPRD, Kinexus, PhosphoSite, phosphoELM; PMID 10753910, 10792047]
- CASP3 (Caspase-3) activates PKN1 [HPRD, Wang; PMID 9751706]
- Signalling regulators without a cited paper, each activates PKN1: ARHGAP5 [Wang]
- Signalling regulators without a cited paper, each activates (majority of sources) or inhibits PKN1: FARP1 [Cui2007, Wang]
- Phosphorylation at Thr64 by PKN1 [HPRD, KEA, SIGNOR; PMID 10467162, 8943281]
- Phosphorylation at Thr70 by PKN1 [HPRD, KEA, PhosphoSite; PMID 10467162]
- Phosphorylation at Ser372 by PKN1 [HPRD, KEA; PMID 10792047]
- Phosphorylation at Ser374 by PKN1 [HPRD, KEA, SIGNOR; PMID 10467162, 15375078]
- Phosphorylation at Ser378 by PKN1 [HPRD, KEA, PhosphoSite; PMID 10792047]
- Phosphorylation at Ser379 by PKN1 [HPRD; PMID 10792047]
- Phosphorylation at Ser380 by PKN1 [HPRD, KEA, PhosphoSite; PMID 10467162]
- Phosphorylation at Ser386 by PKN1 [HPRD, KEA, PhosphoSite; PMID 10467162]
- Phosphorylation at Thr531 by PKN1 [HPRD, KEA, SIGNOR; PMID 10467162, 8943281]
- Phosphorylation at Ser533 by CDK1 [PhosphoSite, REACH, SIGNOR, Sparser; PMID 31981797]
- Phosphorylation at Ser537 by CDK1 [PhosphoSite, REACH, SIGNOR, Sparser; PMID 31981797]
- Phosphorylation at Thr537 by PKN1 [HPRD, KEA; PMID 10467162]
- Phosphorylation at Ser562 by CDK1 [PhosphoSite, REACH, SIGNOR, Sparser; PMID 31981797]
- Phosphorylation at Ser576 by PKN1 [HPRD, KEA; PMID 10792047, 8943281]
- Phosphorylation at Ser582 by PKN1 [HPRD, KEA, PhosphoSite; PMID 10792047]
- Phosphorylation at Ser608 by PKN1 [HPRD, KEA; PMID 10792047, 8943281]
- Phosphorylation at Ser614 by PKN1 [HPRD, KEA, PhosphoSite; PMID 10792047]
- Phosphorylation at Ser773 by PDPK1 [PhosphoSite]
- Phosphorylation at Thr774 by PDPK1 [HPRD, KEA, PhosphoSite, SIGNOR, dbPTM, phosphoELM; PMID 10753910, 10792047, 18669648]; PDK1 [KEA; PMID 10753910, 10792047]; PKN1 [KEA, PhosphoSite; PMID 10753910]
- Phosphorylation at Thr780 by PDPK1 [HPRD, KEA; PMID 10792047, 18669648, 10753910]; PKN1 [HPRD, PhosphoSite, phosphoELM]; PDK1 [HPRD, PhosphoSite, phosphoELM]
- Phosphorylation at Ser916 by CDK1 [KEA, PhosphoSite, REACH, SIGNOR, Sparser; PMID 17570479, 31981797]
- Binding partners, no direction known: HOMER3 [HuRI, IntAct; PMID 21516116, 25416956, 32296183]; KRT31 [HuRI, IntAct; PMID 25416956, 32296183]

Intercellular roles and location: intracellular, plasma membrane, receptor
SignaLink pathways: WNT